# membrane fusion protein, RTX toxin transport system
KEGG ortholog K12532
Symbol: rtxD, fitB

Pathways
* Two-component system (map02020)

Functional classification
* KEGG Orthology (KO) > Brite Hierarchies > Protein families: signaling and cellular processes > Transporters
* KEGG Orthology (KO) > Brite Hierarchies > Protein families: signaling and cellular processes > Secretion system
* Transporters > Other transporters > Accessory factors involved in transport
* Secretion system > Type I secretion system > RTX toxin transporter

Cross-references
* COG: COG0845
* TC: 8.A.1

References
* Boardman BK and Satchell KJ. Vibrio cholerae strains with mutations in an atypical type I secretion system accumulate RTX toxin intracellularly. J Bacteriol 186:8137-43 (2004) doi:10.1128/JB.186.23.8137-8143.2004
